Isopentenyl diphosphate biosynthesis via DXP pathway in Maricaulis maris (strain MCS10) (Caulobacter maris)

Class: Isoprenoid biosynthesis

Sub-pathway: isopentenyl diphosphate from 1-deoxy-D-xylulose 5-phosphate
Step 2 of 6: Bifunctional enzyme IspD/IspF, gene ispDF (Mmar10_1439), UniProt Q0APQ6, EC 2.7.7.60, 4.6.1.12
  2-C-methyl-D-erythritol 4-phosphate + CTP + H(+) = 4-CDP-2-C-methyl-D-erythritol + diphosphate [RHEA:13429]
  4-CDP-2-C-methyl-D-erythritol 2-phosphate = 2-C-methyl-D-erythritol 2,4-cyclic diphosphate + CMP [RHEA:23864]
  Cofactors: a divalent metal cation
  Function: Bifunctional enzyme that catalyzes the formation of 4-diphosphocytidyl-2-C-methyl-D-erythritol from CTP and 2-C-methyl-D-erythritol 4-phosphate (MEP) (IspD), and catalyzes the conversion of 4-diphosphocytidyl-2-C-methyl-D-erythritol 2-phosphate (CDP-ME2P) to 2-C-methyl-D-erythritol 2,4-cyclodiphosphate (ME-CPP) with a corresponding release of cytidine 5-monophosphate (CMP) (IspF).
  Evidence for the pathway: by sequence model
Step 4 of 6: Bifunctional enzyme IspD/IspF, gene ispDF (Mmar10_1439), UniProt Q0APQ6, EC 2.7.7.60, 4.6.1.12
  2-C-methyl-D-erythritol 4-phosphate + CTP + H(+) = 4-CDP-2-C-methyl-D-erythritol + diphosphate [RHEA:13429]
  4-CDP-2-C-methyl-D-erythritol 2-phosphate = 2-C-methyl-D-erythritol 2,4-cyclic diphosphate + CMP [RHEA:23864]
  Cofactors: a divalent metal cation
  Function: Bifunctional enzyme that catalyzes the formation of 4-diphosphocytidyl-2-C-methyl-D-erythritol from CTP and 2-C-methyl-D-erythritol 4-phosphate (MEP) (IspD), and catalyzes the conversion of 4-diphosphocytidyl-2-C-methyl-D-erythritol 2-phosphate (CDP-ME2P) to 2-C-methyl-D-erythritol 2,4-cyclodiphosphate (ME-CPP) with a corresponding release of cytidine 5-monophosphate (CMP) (IspF).
  Evidence for the pathway: by sequence model
